What’s happening where when SARS-CoV-2 infects: are TLR7 and MAFB sufficient to explain patient vulnerability?
What’s happening where when SARS-CoV-2 infects: are TLR7 and MAFB sufficient to explain patient vulnerability?. Ludwig Englmeier, et al. Immun Ageing. 2022;19:6. PMC8783172, F4

Resensitization of the TLR7-signaling pathway leads to a skewed cytokine response with a missing IFN response due to repression of IFN expression by high levels of the BZIP transcription factor MAFB, a known antagonist of antiviral responses

Text mining of the figure suggests these Homo sapiens genes: MYD88, IRAK1, TLR7, TRAF6, IRF3, IRF7
